Regulon: WRKY15 regulon
Species: Arabidopsis thaliana
Database: AGRIS AtRegNet
Regulator gene: AT2G23320, WRKY DNA-binding protein 15

Targets (2):
- PHB (AT2G34710), Homeobox-leucine zipper family protein / lipid-binding START domain-containing protein: direct, Taylor-Teeples et al. 2014, PMID 25533953
- CCoAOMT1 (AT4G34050), S-adenosyl-L-methionine-dependent methyltransferases superfamily protein: direct, Taylor-Teeples et al. 2014, PMID 25533953
